Disease: Myotonia congenita
KEGG disease H00705
Category: Nervous system disease; Musculoskeletal disease

Myotonia congenita is a specific inherited disorder of muscle membrane hyperexcitability caused by reduced sarcolemmal chloride conductance due to mutations in CLCN1, the gene coding for the main skeletal muscle chloride channel ClC-1. Impaired functioning of the ClC-1 leads to an increase in sarcolemmal excitability that clinically presents as delayed muscular relaxation (myotonia). Myotonia congenita may be inherited as either an autosomal dominant (Thomsen disease) or recessive trait (Becker disease). The predominant features of Thomsen disease are a painless, transient, muscle stiffness with a predilection for both the upper extremity and the facial muscles. Compared with Thomsen disease, Becker disease is more common, more insidious, and has initial symptoms that occur later in childhood. Two additional forms of myotonia congenita have been described: myotonia levior and fluctuating myotonia congenita. Like Becker and Thomsen disease, both of these conditions are associated with a defect in the ClC-1. Whether these two entities are truly distinct disorders is under debate, and some propose that they are variants of Thomsen disease.

Genes:
- CLCN1 (chloride voltage-gated channel 1)

Parent group:
- Non-dystrophic myotonia

Subgroups:
- Autosomal dominant myotonia congenita (Thomsen disease)
- Autosomal recessive myotonia congenita (Becker disease)

Classification:
- Human diseases in ICD-11 classification > 08 Diseases of the nervous system > Diseases of neuromuscular junction or muscle > Primary disorders of muscles > 8C71  Myotonic disorders

Cross-references:
- ICD-11: 8C71.2
- ICD-10: G71.1
- MeSH: D009224
- OMIM: 160800 255700

References:
- Lossin C and George AL Jr. Myotonia congenita. Adv Genet 63:25-55 (2008) doi:10.1016/S0065-2660(08)01002-X
- Heatwole CR and Moxley RT 3rd. The nondystrophic myotonias. Neurotherapeutics 4:238-51 (2007) PMID:17395134 [description, gene, drug]
